Darbepoetin alfa (USAN/INN)
KEGG drug D03651
Also called: Darbepoetin alfa (genetical recombination) (JAN); Darbepoetin alfa (genetical recombination) [Darbepoetin alfa biosimilar 1] (JAN); Darbepoetin alfa (genetical recombination) [Darbepoetin alfa biosimilar 2] (JAN); Darbepoetin alfa (genetical recombination) [Darbepoetin alfa biosimilar 3] (JAN); Aranesp (TN)

[Properties]
- Formula: C800H1300N228O24S5
- Exact mass: 14646.6117
- Mol weight: 14656.73
- Type: Peptide
- Sequence: PPRLICDSR VLERYLLEAK EAENITTGCN ETCSLNENIT VPDTKVNFYA WKRMEVGQQA VEVWQGLALL SEAVLRGQAL LVNSSQVNET LQLHVDKAVS GLRSLTTLLR ALGAQKEAIS PPDAASAAPL RTITADTFRK LFRVYSNFLR GKLKLYTGEA CRTGDR

[Efficacy]
- Anti-anemic, Erythropoietin receptor agonist

[Diseases]
- Anemia due to chronic kidney disease

[Targets]
- EPOR

[Pathways of the targets]
- Cytokine-cytokine receptor interaction (hsa04060)
- JAK-STAT signaling pathway (hsa04630)
- Hematopoietic cell lineage (hsa04640)

[Classification]
- Anatomical Therapeutic Chemical (ATC) classification > B BLOOD AND BLOOD FORMING ORGANS > B03 ANTIANEMIC PREPARATIONS > B03X OTHER ANTIANEMIC PREPARATIONS > B03XA Other antianemic preparations > B03XA02 Darbepoetin alfa
- USP drug classification > Blood Products and Modifiers > Erythropoiesis Promoters > Erythropoiesis-Stimulating Agents > Darbepoetin Alfa
- Therapeutic category of drugs in Japan > 3  Agents affecting metabolism > 39  Other agents affecting metabolism > 399  Miscellaneous > 3999  Others
- Target-based classification of drugs > Signaling molecules and receptors > Cytokine receptors > CSF and other factor receptors > EPOR
- New drug approvals in Europe [br08329.html] > European public assessment reports (EPAR) authorised medicine
- New drug approvals in Japan [br08318.html] > Drugs with new active ingredients

[Comment]
- Therapeutic category: 3999
- ATC code: B03XA02
- Product: D03651<JP/US>

[Cross-references]
- CAS: 209810-58-2
- PubChem: 17397749
